Biosynthesis of cyclo-(D-Phe-L-Phe-D-Val-L-Val), cyclo-(D-Tyr-L-Phe-D-Val-L-Val), cyclo-(D-Tyr-L-Trp-D-Val-L-Val), cyclo-(D-Phe-L-Trp-D-Val-L-Val) and 6 more in Penicillium rubens Wisconsin 54-1255

Organism: Penicillium rubens Wisconsin 54-1255 (NCBI taxon 500485)
Biosynthetic class: NRPS, Type I
Locus: AM920431.1, positions 1080827-1099362. Evidence linking the locus to the compound: Knock-out studies
Annotation: completeness complete, quality questionable.

Compounds
cyclo-(D-Phe-L-Phe-D-Val-L-Val): C28H36N4O4, 493.2806 Da; bioactivity: inhibitor
cyclo-(D-Tyr-L-Phe-D-Val-L-Val): C28H36N4O5, 509.2757 Da; bioactivity: inhibitor
cyclo-(D-Tyr-L-Trp-D-Val-L-Val): C30H37N5O5, 548.2868 Da; bioactivity: inhibitor
cyclo-(D-Phe-L-Trp-D-Val-L-Val): C30H37N5O4, 532.2916 Da; bioactivity: inhibitor
cyclo-(D-Phe-L-Phe-D-Val-L-Ile): C29H38N4O4, 507.2962 Da; bioactivity: inhibitor
cyclo-(D-Phe-L-Phe-D-Ile-L-Val): C29H38N4O4, 507.2962 Da; bioactivity: inhibitor
cyclo-(D-Tyr-L-Trp-D-Val-L-Ile): C31H39N5O5, 562.3017 Da; bioactivity: inhibitor
cyclo-(D-Tyr-L-Trp-D-Ile-L-Val): C31H39N5O5, 562.3017 Da; bioactivity: inhibitor
cyclo-(D-Tyr-L-Phe-D-Val-L-Ile): C29H38N4O5, 523.2914 Da; bioactivity: inhibitor
cyclo-(D-Tyr-L-Phe-D-Ile-L-Val): C29H38N4O5, 523.2914 Da; bioactivity: inhibitor

Genes, in cluster order
HcpA (PCH_Pc16g04690, CAP93139.1; 6064 aa, + strand): cyclic hydrophobic tetrapeptide. role: scaffold biosynthesis (shown by knock-out); domain order AMP-binding - PCP - Epimerization - Condensation_DCL - AMP-binding - AMP-binding - PCP - Condensation_DCL - AMP-binding - PCP - Epimerization - Condensation_DCL - PCP - Condensation_DCL - PP-binding

Assembly line
Module 1 on HcpA (NRPS type1): adenylation selecting phenylalanine, tyrosine [Structure-based inference] - epimerase
Module 2 on HcpA (NRPS type1): adenylation selecting phenylalanine, tryptophan [Structure-based inference]
Module 3 on HcpA (NRPS type1): condensation (DCL) - adenylation selecting valine, isoleucine [Structure-based inference] - epimerase
Module 4 on HcpA, HcpA (NRPS type1): condensation (DCL) - adenylation selecting valine, isoleucine [Structure-based inference]

References: PMID 5371403, PMID 24887561